Mir23a (MGI:MGI:2676897)
Organism: Mus musculus
Type: Gene Ontology causal activity model

Annotated activities:
- Mir23a has mRNA binding; input Sgms1os1 [direct assay: PMID 24101522]
- Mir23a has mRNA binding; input Pten [direct assay: PMID 24101522]
- Mir23a acts causally upstream of or within retina vasculature development in camera-type eye [mutant phenotype: PMID 21536891]
- Mir23a acts causally upstream of or within post-embryonic hindlimb morphogenesis [direct assay: PMID 24101522]
- Mir23a acts causally upstream of or within positive regulation of oligodendrocyte differentiation [direct assay: PMID 24101522]
- Mir23a acts causally upstream of or within post-embryonic camera-type eye morphogenesis [direct assay: PMID 24101522]
- Mir23a acts causally upstream of or within positive regulation of gene expression (input Sgms1os1) [direct assay: PMID 24101522]
- Mir23a acts causally upstream of or within BMP signaling pathway [direct assay: PMID 19520079]
- Mir23a acts causally upstream of or within ossification [direct assay: PMID 25751060]
- Mir23a acts causally upstream of or within adult locomotory behavior [direct assay: PMID 24101522]
- Mir23a acts causally upstream of or within positive regulation of angiogenesis [mutant phenotype: PMID 21536891]
- Mir23a acts causally upstream of or within negative regulation of gene expression (input Pten) [genetic interaction: PMID 24101522]
- Mir23a acts causally upstream of or within sensory perception of sound [expression pattern: PMID 23646144]
- Mir23a acts causally upstream of or within negative regulation of osteoblast differentiation [direct assay: PMID 21628588]
- Mir23a acts causally upstream of or within regulation of semaphorin-plexin signaling pathway [mutant phenotype: PMID 21536891]
- Mir23a acts causally upstream of or within cellular response to phenylalanine [expression pattern: PMID 26822703]
- Mir23a acts causally upstream of or within miRNA-mediated post-transcriptional gene silencing (input Pten) [direct assay: PMID 24101522]
- Mir23a acts causally upstream of or within negative regulation of gene expression [direct assay: PMID 21628588]
- Mir23a acts causally upstream of or within positive regulation of myelination [direct assay: PMID 24101522]
- Mir23a acts causally upstream of or within regulation of gene expression [mutant phenotype: PMID 21536891]
- Mir23a acts causally upstream of or within long-term synaptic potentiation [expression pattern: PMID 25858512]
Other statements:
- Mir23a (located in P-body) [direct assay: PMID 24101522]
- Mir23a (part of RISC complex) [direct assay: PMID 24101522]